Regulon: BioQ regulon
Species: Leifsonia xyli subsp. xyli str. CTCB07
Database: RegPrecise 3
Biological process: Biotin biosynthesis
Effector: Biotin
Regulator family: TetR
Regulator locus tag: Lxx20890
Regulog: BioQ - Actinomycetales
Regulator type: Transcription factor
Regulation mode: repressor
Size: 6 genes in 2 operons
Method: comparative genomics reconstruction; positions are relative to the first gene's start codon

Regulated operons:
Operon bioY-yhfT-yhfS-bioM-bioN
  Sites: AGTGAACGCTGTTCAGG at -44 (score 5.5); GGTGAACACCGTTCAGT at -29 (score 5.2)
  bioY (Lxx20880): Substrate-specific component BioY of biotin ECF transporter
  yhfT (Lxx20870): Long-chain-fatty-acid--CoA ligase
  yhfS (Lxx20900): 3-ketoacyl-CoA thiolase
  bioM (Lxx20910): ATPase component BioM of energizing module of biotin ECF transporter
  bioN (Lxx20920): Transmembrane component BioN of energizing module of biotin ECF transporter
Operon bioQ
  Sites: ACTGAACGGTGTTCACC at -43 (score 5.2); CCTGAACAGCGTTCACT at -28 (score 5.5)
  bioQ (Lxx20890): biotin repressor, TetR family
